Kinetic measurements of one enzymatic reaction
Gallus gallus: enzyme, CALD1 (P12957), ACTA1 (P68135). Source: Effect of caltropin on caldesmon-actin interaction (PMID 7896806).
  forward direction; tissue gizzard smooth muscle

Reaction: Actin + Caldesmon-caltropin(Ca2+) complex <-> Actin-caldesmon-caltropin(Ca2+) complex (SABIO-RK)